Automatic matches of the figure's words to Homo sapiens gene names (unchecked): A2M, C4A, C1S, C1R, C2, PLG

Caption: The contact system in disease states. FXII is activated into FXIIa either by endogenous activator (nucleic acids RNA/DNA, neutrophil extracellular traps (NETs), polyphosphate, and heparin) or artificial surfaces. FXIIa then activates 4 different pathways: (1) The inflammation kallikrein-kinin pathway by converting plasma prekallikrein (PPK) into active plasma kallikrein (PK), which cleaves both FXII into FXIIa and high molecular weight kininogen (HK) to bradykinin (BK). The latter binds to kinin receptors (B2 and B1 receptors) and triggers inflammation. (2) The complement system by activation of the C1qrs complex subunits C1r and C1s leading formation of the membrane attack complex by the classical complement pathway. (3) The fibrinolytic system by PK activation of prourokinase into urokinase that in turn cleaves plasminogen into plasmin, an enzyme that degrades fibrin clots. (4) The intrinsic coagulation pathway by FXI activation into FXIa leading to thrombin activation and fibrin generation. The contact system is controlled mainly by C1 inhibitor (C1-Inh) that inhibits both FXIIa and PK. Other endogenous inhibitors including antithrombin III (ATIII), α-2-macroglobulin (α2M), and α-2-antiplasmin (α2AP) contribute in controlling contact system proteases and new synthetic “exogenous” inhibitors have been developed to interfere with contact system-mediated diseases. Green arrows indicate activation, and red arrows inhibition. Protein in bold is the result of proteolytic cleavage of their precursors. Boxed text indicates pathways (underlined) and related disease states (reproduced by permission of Elsevier from: Weidmann H, Heikaus L, Long AT, Naudin C, Schluter H, Renne T. The plasma contact system, a protease cascade at the nexus of inflammation, coagulation and immunity. Biochim Biophys Acta Mol Cell Res. 2017;1864(11 Pt B):2118–27).
Paper: Mechanisms of Stroke in COVID-19. J. David Spence, et al. Cerebrovasc Dis. 2020 Jul 20 :1-8. PMC7445374, F2
Pathway figure: Contact system in disease states
